D-alanine degradation in Proteus mirabilis (strain HI4320)

Class: Amino-acid degradation

Sub-pathway: NH(3) and pyruvate from D-alanine
Step 1 of 1: D-amino acid dehydrogenase, gene dadA (PMI1509), UniProt B4EXU2, EC 1.4.99.-
  a D-alpha-amino acid + A + H2O = a 2-oxocarboxylate + AH2 + NH4(+) [RHEA:18125]
  Cofactors: FAD
